methyl caffeate
Homo sapiens, Comparative Toxicogenomics Database, MeSH C042405

Methyl caffeate analog results in decreased phosphorylation of protein:
- AKT1, MAPK1, MAPK3, MTOR (PMID 25481497)

Methyl caffeate results in increased expression of protein:
- BAX, BID (PMID 26415618)

Methyl caffeate analog results in increased expression of protein:
- CDKN1A, TP53 (PMID 25481497)

Methyl caffeate results in increased activity of protein:
- CASP3 (PMID 26415618)

Methyl caffeate analog results in decreased expression of protein:
- KDR (PMID 25481497)

Methyl caffeate binds to protein:
- MDM2 (PMID 26415618)

Interactions in context:
- methyl caffeate binds to and results in decreased expression of BCL2 protein (PMID 26415618)
- methyl caffeate inhibits the reaction [Bleomycin results in increased expression of CCL8 mRNA] (PMID 28299617)
- methyl caffeate inhibits the reaction [Bleomycin results in increased expression of CSF2 mRNA] (PMID 28299617)
- methyl caffeate inhibits the reaction [Bleomycin results in increased expression of CXCL8 mRNA] (PMID 28299617)
- methyl caffeate inhibits the reaction [Bleomycin results in increased expression of IL1A mRNA] (PMID 28299617)
- methyl caffeate inhibits the reaction [Bleomycin results in increased expression of IL1B mRNA] (PMID 28299617)
- methyl caffeate inhibits the reaction [Bleomycin results in increased expression of IL6 mRNA] (PMID 28299617)
- methyl caffeate inhibits the reaction [Bleomycin results in increased secretion of IL6 protein] (PMID 28299617)
- methyl caffeate analog results in decreased expression of and results in decreased activity of MMP2 protein (PMID 25481497)
- methyl caffeate inhibits the reaction [Bleomycin results in increased expression of MMP3 mRNA] (PMID 28299617)
- methyl caffeate analog results in decreased expression of and results in decreased activity of MMP9 protein (PMID 25481497)
- methyl caffeate inhibits the reaction [Bleomycin results in increased expression of NFKBIZ protein] (PMID 28299617)
- methyl caffeate binds to and results in increased activity of PARP1 protein (PMID 26415618)
- methyl caffeate inhibits the reaction [Bleomycin results in increased activity of RELA protein] (PMID 28299617)

Effects on cell and tissue processes:
- methyl caffeate analog results in decreased angiogenesis, in Human Umbilical Vein Endothelial Cells (PMID 25481497)
- methyl caffeate results in increased apoptotic DNA fragmentation, in MCF-7 Cells (PMID 26415618)
- methyl caffeate analog results in decreased cell migration, in Human Umbilical Vein Endothelial Cells (PMID 25481497)
- methyl caffeate analog results in decreased cell population proliferation, in Human Umbilical Vein Endothelial Cells (PMID 25481497)
- methyl caffeate results in decreased cell population proliferation, in MCF-7 Cells (PMID 26415618)
- methyl caffeate analog results in increased negative regulation of mitotic cell cycle, in Human Umbilical Vein Endothelial Cells (PMID 25481497)
